Protein lipoylation via endogenous pathway in Mycobacterium sp. (strain MCS)

Class: Protein modification

Sub-pathway: protein N(6)-(lipoyl)lysine from octanoyl-[acyl-carrier-protein]
Step 1 of 2: Octanoyltransferase, gene lipB (Mmcs_3315), UniProt Q1B6R2, EC 2.3.1.181
  octanoyl-[ACP] + L-lysyl-[protein] = N(6)-octanoyl-L-lysyl-[protein] + holo-[ACP] + H(+) [RHEA:17665]
  Location: Cytoplasm
  Function: Catalyzes the transfer of endogenously produced octanoic acid from octanoyl-acyl-carrier-protein onto the lipoyl domains of lipoate-dependent enzymes. Lipoyl-ACP can also act as a substrate although octanoyl-ACP is likely to be the physiological substrate.
  Evidence for the pathway: by sequence model
Step 2 of 2: Lipoyl synthase, gene lipA (Mmcs_3316), UniProt Q1B6R1, EC 2.8.1.8
  [[Fe-S] cluster scaffold protein carrying a second [4Fe-4S](2+) cluster] + N(6)-octanoyl-L-lysyl-[protein] + 2 oxidized [2Fe-2S]-[ferredoxin] + 2 S-adenosyl-L-methionine + 4 H(+) = [[Fe-S] cluster scaffold protein] + N(6)-[(R)-dihydrolipoyl]-L-lysyl-[protein] + 4 Fe(3+) + 2 hydrogen sulfide + 2 5'-deoxyadenosine + 2 L-methionine + 2 reduced [2Fe-2S]-[ferredoxin] [RHEA:16585]
  Cofactors: [4Fe-4S] cluster
  Location: Cytoplasm
  Function: Catalyzes the radical-mediated insertion of two sulfur atoms into the C-6 and C-8 positions of the octanoyl moiety bound to the lipoyl domains of lipoate-dependent enzymes, thereby converting the octanoylated domains into lipoylated derivatives.
  Evidence for the pathway: by sequence model
